EC 2.1.1.21: methylamine--glutamate N-methyltransferase

Reaction catalysed:
- methylamine + L-glutamate = N-methyl-L-glutamate + NH4(+)
Other names: N-methylglutamate synthase
Class: Transferases (EC 2.-.-.-) > Transferring one-carbon groups (EC 2.1.-.-) > Methyltransferases (EC 2.1.1.-)
Rhea reactions: methylamine + L-glutamate = N-methyl-L-glutamate + NH4(+) (RHEA:15837)
